Organism: Homo sapiens
Source: DisGeNet, disease

Members (18):
COL3A1, FANCA, FANCC, FBN1, GCG, GLUD1, GPX1, HMOX1, INS, INSR, IRS1, LEP, LEPR, MC4R, NEIL1, NOS3, PTPN1, TSC22D3

Category: Exogenous Hyperinsulinism